Terpenoid biosynthetic pathway in R
De novo transcriptome sequencing of Rhododendron molle and identification of genes involved in the biosynthesis of secondary metabolites. Guo-Lin Zhou, et al. BMC Plant Biol. 2020;20:414. PMC7487690, F5

The terpenoid biosynthetic pathway in R. molle. a The biosynthetic pathway of terpenoid backbone. b The proposed biosynthetic pathway of grayanane diterpenoids
